Reaction: trans-4-carboxymethylenebut-2-en-4-olide + chloride = 2-[(2R)-2-chloro-2,5-dihydro-5-oxofuryl]acetate
Mass and charge balanced.
Compounds:
- trans-4-carboxymethylenebut-2-en-4-olide (MNXM732408; chebi:38107), C6H4O4, charge 0, SMILES O=C(O)/C=C1/C=CC(=O)O1
- chloride (MNXM735978; chebi:17996), Cl, charge -1, SMILES [Cl-]
- 2-[(2R)-2-chloro-2,5-dihydro-5-oxofuryl]acetate (MNXM733093; chebi:85538), C6H4ClO4, charge -1, SMILES O=C([O-])C[C@@]1(Cl)C=CC(=O)O1

The same reaction in each source database:
- MetaCyc: (2R)-2-chloro-2,5-dihydro-5-oxofuran-2-acetate => cis-dienelactone + chloride + H+
- ModelSEED: 2-Chloro-5-oxo-2,5-dihydrofuran-2-acetate = H+ + Cl- + 4-Carboxymethylenebut-2-en-4-olide

Names: R04500

Source identifiers: MetaCyc RXN-9893, ModelSEED rxn06711
MetaNetX MNXR123058
